yaf2 (ZFIN:ZDB-GENE-041210-115)
Organism: Danio rerio
Type: Gene Ontology causal activity model

Annotated activities:
- yaf2 acts causally upstream of or within negative regulation of apoptotic process [PMID 16891308]
- yaf2 acts causally upstream of or within forebrain development [PMID 16891308]